probable porin (PA4137); also called opdL

Organism: Pseudomonas aeruginosa PAO1
Location: Outer Membrane
General function: transport
Specific function: porin activity

Gene Ontology:
Component: integral component of membrane
Function: porin activity
Process: transport